TDRD7: innate immunity interactions
Curated in InnateDB. Organism: Homo sapiens.

CDKN2A physically associates with TDRD7 (physical association). coimmunoprecipitation, epithelial cell, embryonic kidney cell line, PMID 21988832